Phosphatidylethanolamine biosynthesis in Francisella tularensis subsp. tularensis (strain SCHU S4 / Schu 4)

Class: Phospholipid metabolism

Sub-pathway: phosphatidylethanolamine from CDP-diacylglycerol
Step 2 of 2: Phosphatidylserine decarboxylase proenzyme, gene psd (FTT_0384c), UniProt Q5NHR3, EC 4.1.1.65
  a 1,2-diacyl-sn-glycero-3-phospho-L-serine + H(+) = a 1,2-diacyl-sn-glycero-3-phosphoethanolamine + CO2 [RHEA:20828]
  Cofactors: pyruvate
  Location: Cell membrane; Peripheral membrane protein
  Function: Catalyzes the formation of phosphatidylethanolamine (PtdEtn) from phosphatidylserine (PtdSer).
  Evidence for the pathway: by sequence model
